Reaction: Extracellular lipopolysaccharide group O:58 with a short O antigen polysaccharide + undecaprenyl diphosphate = Periplasmic O antigen group O:58 polysaccharide with a short chain length (15 repeat units) + Core oligosaccharide lipid A
Not balanced or not checked.
Compounds:
- Extracellular lipopolysaccharide group O:58 with a short O antigen polysaccharide (MNXM1092173; biggM:LPS58_ST)
- undecaprenyl diphosphate (MNXM1364680; chebi:53042), C55H92O7P2, charge 0, SMILES CC(C)=CCCC(C)=CCCC(C)=CCCC(C)=CCCC(C)=CCCC(C)=CCCC(C)=CCCC(C)=CCCC(C)=CCCC(C)=CCCC(C)=CCOP(=O)(O)OP(=O)(O)O
- Periplasmic O antigen group O:58 polysaccharide with a short chain length (15 repeat units) (MNXM1092381; biggM:OA58_ST)
- Core oligosaccharide lipid A (MNXM47647; biggM:colipa), C176H307N2O100P4, charge -7, SMILES CCCCCCCCCCCCCC(=O)OC(CCCCCCCCCCC)CC(=O)OC1C(NC(=O)CC(CCCCCCCCCCC)OC(=O)CCCCCCCCCCC)C(OCC2OC(OP(=O)([O-])O)C(NC(=O)CC(O)CCCCCCCCCCC)C(OC(=O)CC(O)CCCCCCCCCCC)C2O)OC(COC2(C(=O)[O-])CC(OC3(C(=O)[O-])CC(OC4(C(=O)[O-])CC(O)C(O)C(C(O)CO)O4)C(OC4OC(C)C(O)C(O)C4O)C(C(O)CO)O3)C(OC3OC(C(O)CO)C(OP(=O)([O-])O)C(OC4OC(C(O)COC5OC(C(O)CO)C(O)C(O)C5O)C(OP(=O)([O-])O)C(OC5OC(COC6OC(CO)C(O)C(O)C6O)C(O)C(OC6OC(CO)C(O)C(O)C6OC6OC(COC7OC(C(O)CO)C(O)C(O)C7O)C(O)C(O)C6O)C5O)C4O)C3O)C(C(O)CO)O2)C1OP(=O)([O-])O

The same reaction in each source database:
- BiGG: H+ + Undecaprenyl diphosphate + Extracellular lipopolysaccharide group O:58 with a short O antigen polysaccharide = Core oligosaccharide lipid A + Periplasmic O antigen group O:58 polysaccharide with a short chain length (15 repeat units)

Names: Short O-antigen polysaccharide consisting of 15 repeat units group O:58 to lipopolysaccharide ligase

Source identifiers: BiGG OA58LST
MetaNetX MNXR160050
